# R-L3
KEGG compound C13824

## Properties
* Formula: C25H20FN3O
* Exact mass: 397.159
* Mol weight: 397.4442

## Cross-references
* PubChem: 854069
* ChEBI: 34942
* NIKKAJI: J984.982C
